# Transferred to 3.4.21.43
EC 3.4.21.44
Class: Hydrolases > Acting on peptide bonds (peptidases) > Serine endopeptidases

[Comment]
- Transferred entry: complement component C5 convertase. Now EC 3.4.21.43, classical-complement-pathway C3/C5 convertase

[History]
- EC 3.4.21.44 created 1981, deleted 1984
